MNXR117238: reaction in the MetaNetX namespace

Reaction: 4alpha-formyl-stigmasta-7,24(24(1))-dien-3beta-ol (MNXM10257) + 2 an oxidized b-type cytochrome (MNXM726594) + 2 H2O (WATER) = 4alpha-hydroxymethyl-stigmasta-7,24(24(1))-dien-3beta-ol (MNXM10264) + 2 a reduced b-type cytochrome (MNXM726611) + O2 (MNXM735438)
Not balanced or not checked.

The same reaction in each source database:
- MetaCyc RXN-11936: (24Z)-4alpha-hydroxymethyl-stigmasta-7,24(241)-dien-3beta-ol + 2 a ferrocytochrome b5 + dioxygen + 2 H+ => (24Z)-4alpha-formyl-stigmasta-7,24(241)-dien-3beta-ol + 2 a ferricytochrome b5 + 2 H2O
